CHEBI:166824+CHEBI:53000+HLA-DQA1+HLA-DRB1
Organism: Homo sapiens
Identifier: complex of CHEBI:166824_CHEBI:53000_P01909_P01911

Regulation collected from pathway and interaction resources:
LAG3 (Lymphocyte activation gene 3 protein) inhibits CHEBI:166824+CHEBI:53000+HLA-DQA1+HLA-DRB1 [SIGNOR; PMID 35413245]